RHEA:62016: EGF-domain serine xylosyltransferase

Enzyme classification: EC 2.4.2.63, EGF-domain serine xylosyltransferase
Equation: L-seryl-[EGF-like domain protein] + UDP-alpha-D-xylose = 3-O-(beta-D-xylosyl)-L-seryl-[EGF-like domain protein] + UDP + H(+)
Left side:
- L-seryl-[EGF-like domain protein]: GENERIC:16010; reactive part L-serine residue (CHEBI:29999)
- UDP-alpha-D-xylose [UDP-α-D-xylose(2−)]: CHEBI:57632; formula C14H20N2O16P2, charge -2; SMILES O=c1ccn([C@@H]2O[C@H](COP(=O)([O-])OP(=O)([O-])O[C@H]3OC[C@@H](O)[C@H](O)[C@H]3O)[C@@H](O)[C@H]2O)c(=O)[nH]1
Right side:
- 3-O-(beta-D-xylosyl)-L-seryl-[EGF-like domain protein]: GENERIC:16011; reactive part O(3)-(beta-D-xylosyl)-L-serine residue (CHEBI:132085)
- UDP [UDP(3−)]: CHEBI:58223; formula C9H11N2O12P2, charge -3; SMILES O=c1ccn([C@@H]2O[C@H](COP(=O)([O-])OP(=O)([O-])[O-])[C@@H](O)[C@H]2O)c(=O)[nH]1
- H(+) [hydron]: CHEBI:15378; formula H, charge 1; SMILES [H+]
Reaction SMILES (left to right): *N[C@@H](CO)C(*)=O.O=C1C=CN([C@@H]2O[C@H](COP(=O)([O-])OP(=O)([O-])O[C@H]3OC[C@@H](O)[C@H](O)[C@H]3O)[C@@H](O)[C@H]2O)C(=O)N1>>*N[C@@H](CO[C@@H]1OC[C@@H](O)[C@H](O)[C@H]1O)C(*)=O.O=C1C=CN([C@@H]2O[C@H](COP(=O)([O-])OP(=O)([O-])[O-])[C@@H](O)[C@H]2O)C(=O)N1.[H+]
Status: approved, chemically balanced.
Gene Ontology function: GO:0140562 EGF-domain serine xylosyltransferase activity
Cross-references: MetaCyc RXN-21076; KEGG R05925
Specific form of: L-seryl-[protein] + UDP-alpha-D-xylose = 3-O-(beta-D-xylosyl)-L-seryl-[protein] + UDP + H(+) (RHEA:50192)

Enzymes curated in Swiss-Prot (10 proteins, 5 organisms):
- Homo sapiens (Human): POGLUT2, Protein O-glucosyltransferase 2 (Q6UW63; experimental; PMID:30127001); POGLUT3, Protein O-glucosyltransferase 3 (Q7Z4H8; experimental; PMID:30127001); POGLUT1, Protein O-glucosyltransferase 1 (Q8NBL1; experimental; PMID:21081508, PMID:28775322)
- Mus musculus (Mouse): Poglut3, Protein O-glucosyltransferase 3 (G5E897; by similarity); Poglut1, Protein O-glucosyltransferase 1 (Q8BYB9; experimental; PMID:21949356); Poglut2, Protein O-glucosyltransferase 2 (Q9JHP7; by similarity)
- Bos taurus (Bovine): POGLUT1, Protein O-glucosyltransferase 1 (Q5E9Q1; by similarity)
- Danio rerio (Zebrafish) (Brachydanio rerio): poglut2, Protein O-glucosyltransferase 2 (Q7ZVE6; by similarity)
- Rattus norvegicus (Rat): Poglut1, Protein O-glucosyltransferase 1 (G3V9D0; by similarity); Poglut3, Protein O-glucosyltransferase 3 (Q566E5; by similarity)

Literature: PMID:28775322, PMID:30127001
